Organisms with evidence: Arthrobacter globiformis, Arthrobacter sp. KUJ8602, Brevibacterium helvolum, Leishmania donovani, Pimelobacter simplex, Streptomyces griseus, Streptomyces violaceochromogenes
Source: MetaCyc

Reaction steps:
1. L-arginine + oxygen => 4-guanidinobutyramide + CO2 + H2O (EC 1.13.12.1)
   enzyme: arginine 2-monooxygenase, gene not recorded; cofactors: FAD; inhibited by oxygen
   enzyme: L-arginine decarboxyoxidase, gene not recorded; cofactors: pyridoxal 5'-phosphate, FMN, Mg2+, Mn2+; inhibited by hydroxylamine, sodium tetrahydridoborate
2. 4-guanidinobutyramide + H2O => ammonium + 4-guanidinobutanoate (EC 3.5.1.4)
   enzyme: guanidinobutyramidase, gene not recorded
3. 4-guanidinobutanoate + H2O => 4-aminobutanoate + urea (EC 3.5.3.7)
   enzyme: guanidinobutyrase [Arthrobacter sp. KUJ8602], encoded by gbh (Q8KZT5); cofactors: Zn2+; inhibited by thioglycolate, 5-aminopentanoate (competitive)
   enzyme: guanidinobutyrase [Pseudomonas putida], encoded by gbuA (Q88EE2); cofactors: Mn2+
   enzyme: guanidinobutyrate amidinohydrolase, gene not recorded
   enzyme: guanidinobutyrase [Kluyveromyces lactis], encoded by KlGBU1 (KLLA0F27995g)
   enzyme: guanidinobutyrase [Pseudomonas aeruginosa], encoded by gbuA (PA1421); cofactors: Mn2+
   enzyme: guanidinobutyrase, gene not recorded (protein guanidinobutyrase subunit); cofactors: Zn2+; inhibited by thioglycolate

Genes (3): gbh, gbuA, KlGBU1

The pathway described above is: L-arginine degradation X (arginine monooxygenase pathway)

Identifier: ARGDEG-V-PWY
Pathway class: L-arginine Degradation
Expected taxonomic range: Eukaryota; Actinobacteria
Key reactions: arginine 2-monooxygenase
References: PMID 3600696, 13373855, 5936244, 7766193

Summary:
Several Actinobacteria, including Streptomyces griseus, Streptomyces violaceochromogenes, Brevibacterium helvolum and Arthrobacter globiformis can utilize L-arginine as the sole source for carbon and nitrogen utilizing a pathway that involves the intermediate 4-guanidinobutyramide [PMID 7766193]. The same pathway was also observed in the eukaryotic parasite Leishmania donovani [PMID 3600696].

In this pathway L-arginine is degraded via 4-guanidinobutyramide, 4-guanidinobutanoate, and 4-aminobutanoate, which is eventually degraded via succinate semialdehyde into succinate, and fed into the TCA cycle I (prokaryotic) (see the pathway superpathway of 4-aminobutanoate degradation) [PMID 13373855, 5936244]. ammonia and urea are produced during this process, providing the direct nitrogen source for the organism (urea can be used after it is split by the enzyme urease into ammonia and CO2).

The enzymes involved, arginine 2-monooxygenase, guanidinobutyramidase, and guanidinobutyrate amidinohydrolase, were shown to be induced by L-arginine added to the culture medium.

A commercial process has been developed to produce arginine 2-monooxygenase from Streptomyces griseus in 20 and 200 liter tank fermentors [Delcambe65].

There is also evidence that this pathway can occur in citrus trees ( Citrus unshiu) [Kato86], and the intermediate compounds have been found in several other plant species [Kato86a].
